MNXR117862: reaction in the MetaNetX namespace

Reaction: a reduced flavin + L-trihomomethionine + O2 = an oxidized flavin + N-hydroxy-L-trihomomethionine + H2O
Not balanced or not checked.

The same reaction in each source database:
- MetaCyc RXN-13021: L-trihomomethionine + dioxygen + a reduced [NADPH-hemoprotein reductase] => N-hydroxytrihomomethionine + H2O + an oxidized [NADPH-hemoprotein reductase] + H+
